Target: BCL2L11
Organism: Homo sapiens
Identifier: O43521
Protein name: Bcl-2-like protein 11

Regulation collected from pathway and interaction resources:
MCL1 (Induced myeloid leukemia cell differentiation protein Mcl-1) inhibits BCL2L11 [BioGRID, Cui2007, ELM, HINT, HPRD, InnateDB, IntAct, KEGG, Lit-BM-17, REACH, SPIKE, Wang; PMID 19622586, 20074640, 17389404, 10837489, 16213503, 17525735, 20066663, 20085765, 20159608, 21132008, 21199865, 21507240, 21613222, 22516262, 23245996, 26859456, 27701804, 31459977, 33961781, 9731710, 15014070, 16697956, 15694340, 15989957, 17097560, 19148187, 19150432, 20836993, 26045051, 26186194, 27013495, 23977393, 17145710]
BCL2L1 (Bcl-2-like protein 1) inhibits BCL2L11 [Cui2007, HINT, HPRD, HuRI, IntAct, Lit-BM-17, REACH, SPIKE, Wang; PMID 11583631, 14596824, 15694340, 17525735, 19726685, 21671007, 23151250, 25907960, 28970875, 29149594, 33961781, 9731710, 10198631, 11859372, 16697956, 9430630, 32296183, 16260615, 17289999, 19427863, 20836993, 21199865, 22516262, 23245996, 26186194, 27013495, 23977393, 17145710]
BCL2 (Apoptosis regulator Bcl-2) inhibits BCL2L11 [Cui2007, HINT, HPRD, IntAct, Lit-BM-17, NetPath, REACH, SPIKE, Wang; PMID 11583631, 15694340, 17074758, 17289999, 17692808, 21199865, 21671007, 23845444, 26004684, 33961781, 9430630, 9731710, 10198631, 16697956, 9463381, 17097560, 19805519, 20836993, 26186194, 14517273, 25563557, 17145710]
FOXO3 (Forkhead box protein O3) inhibits (majority of sources) or activates BCL2L11 [ACSN, Cui2007, SPIKE, Wang; PMID 10783894, 11050388, 11094066, 11154281, 11301023, 11495903, 11994454, 14684737, 15509806, 16288288, 17604722, 17646672, 18281283, 18644865, 19494111, 20673124, 15688014]
MAPK1 (Mitogen-activated protein kinase 1) inhibits BCL2L11 [ACSN, BEL-Large-Corpus, HPRD, KEGG, NetworKIN, PhosphoSite, REACH, SIGNOR, SPIKE, iPTMnet, phosphoELM; PMID 12646560, 15486085, 19150432, 12818176, 14555991, 15486195, 17570479, 15212693, 28197631, 28474232, 16282323, 17604722]
MAPK3 (Mitogen-activated protein kinase 3) inhibits BCL2L11 [ACSN, BEL-Large-Corpus, HPRD, PhosphoSite, REACH, SIGNOR, SPIKE, Sparser, iPTMnet, phosphoELM; PMID 12646560, 15486085, 19150432, 12818176, 14555991, 15486195, 18174237, 25915848, 15212693, 28474232, 17604722]
BCL2L2 (Bcl-2-like protein 2) inhibits BCL2L11 [Cui2007, HINT, HPRD, HuRI, IntAct, Lit-BM-17, SPIKE, Wang; PMID 15694340, 17289999, 21199865, 33961781, 9731710, 16697956, 9430630, 32296183, 17145710]
MAPK8 (Mitogen-activated protein kinase 8) activates (majority of sources) or inhibits BCL2L11 [ACSN, CA1, Cui2007, HPRD, HPRD-phos, InnateDB, NCI-PID, PhosphoPoint, PhosphoSite, Reactome, SIGNOR, Wang, iPTMnet, phosphoELM; PMID 12591950, 12818176, 18691976, 14555991, 15486195, 22071694, 15470142, 18174237, 18498746]
E2F1 (Transcription factor E2F1) activates BCL2L11 [ACSN, Cui2007, SPIKE, Wang; PMID 11050388, 11301023, 11495903, 14684737, 17604722, 18281283, 19494111, 18319725]
DYNLL1 (Dynein light chain 1, cytoplasmic) inhibits BCL2L11 [BioGRID, Cui2007, HINT, HPRD, InnateDB, LMPID, SPIKE, Wang; PMID 12591950, 14561217, 15193260, 33961781, 10198631, 11148209, 11178896]
MAPK10 (Mitogen-activated protein kinase 10) activates (majority of sources) or inhibits BCL2L11 [ACSN, HPRD, HPRD-phos, NCI-PID, PhosphoPoint, PhosphoSite, SIGNOR, Wang, iPTMnet, phosphoELM; PMID 12591950, 12818176, 18691976, 14555991, 15486195, 15470142, 18498746]
MAPK9 (Mitogen-activated protein kinase 9) activates (majority of sources) or inhibits BCL2L11 [ACSN, HPRD, HPRD-phos, NCI-PID, PhosphoPoint, PhosphoSite, SIGNOR, Wang, iPTMnet, phosphoELM; PMID 12591950, 12818176, 18691976, 14555991, 15486195, 15470142, 18174237]
AKT1 (RAC-alpha serine/threonine-protein kinase) inhibits BCL2L11 [ACSN, HPRD, InnateDB, PhosphoPoint, PhosphoSite, SIGNOR, SPIKE, iPTMnet; PMID 16282323, 30923040, 17145710]
CDK1 (Cyclin-dependent kinase 1) activates BCL2L11 [HINT, NetworKIN, SIGNOR, iPTMnet; PMID 21924351, 22071694, 17570479]
DLC1 (Rho GTPase-activating protein 7) inhibits BCL2L11 [SPIKE; PMID 11483992, 11546872, 12209154]
DDIT3 (DNA damage-inducible transcript 3 protein) activates BCL2L11 [KEGG, SPIKE; PMID 17604722, 18471544]
DDIT3 (DDIT3 upstream open reading frame protein) activates BCL2L11 [KEGG, SPIKE; PMID 17604722, 18471544]
MAPK14 (Mitogen-activated protein kinase 14) inhibits BCL2L11 [NetworKIN, SIGNOR, iPTMnet; PMID 17570479, 15486195]
AURKA (Aurora kinase A) inhibits BCL2L11 [PhosphoSite, SIGNOR, iPTMnet; PMID 23912711]
EGLN3 (Prolyl hydroxylase EGLN3) activates BCL2L11 [SIGNOR; PMID 31375625]
FUS (RNA-binding protein FUS) activates BCL2L11 [SPIKE; PMID 18471544]
KDM4A (Lysine-specific demethylase 4A) inhibits BCL2L11 [SPIKE; PMID 18022353]
MIR17HG (Putative microRNA 17 host gene protein) inhibits BCL2L11 [SPIKE; PMID 20299512]
MYC (Myc proto-oncogene protein) activates BCL2L11 [SPIKE; PMID 12209154]
PPP2CA+PPP2R5A+PTPA complex activates BCL2L11 [SPIKE; PMID 17604722]
RACK1 (Small ribosomal subunit protein RACK1) acts on BCL2L11 [ACSN, SPIKE; PMID 18420585]
SETD1A (Histone-lysine N-methyltransferase SETD1A) activates BCL2L11 [SPIKE; PMID 18022353]
TAF1 (Transcription initiation factor TFIID subunit 1) activates BCL2L11 [SPIKE; PMID 18022353]
TNFRSF1B+TNFSF10 complex activates BCL2L11 [SPIKE; PMID 18471544]
Signalling regulators without a cited paper, each activates BCL2L11: BAG1, FOS, IER3, IL21, TP73 [Wang]; CASP3, JUN [Cui2007, Wang]; CEBPZ [KEGG]
Signalling regulators without a cited paper, each inhibits BCL2L11: EPHB2 [KEGG]; MAP2K1 [Cui2007, Wang]; SIRT1 [Wang]
FOXO3 (Forkhead box protein O3) induces transcription of BCL2L11 [ARACNe-GTEx, DoRothEA-A, ExTRI, GEREDB, IntAct, KEGG, NTNU.Curated, PAZAR, SIGNOR, TFactS, TRRUST, DoRothEA confidence A; PMID 12913110, 14527951, 14981546, 15674333, 15688014, 16373335, 17618288, 17626006, 19623194, 19690465, 20231287, 21164521, 21654193, 22349704, 22914323, 23257900]
FOXO1 (Forkhead box protein O1) induces transcription of BCL2L11 [ExTRI, GEREDB, IntAct, KEGG, NTNU.Curated, SIGNOR, TFactS, DoRothEA confidence A; PMID 12913110, 16006742, 16123151, 17702754, 19690465, 19757185]
JUN (Transcription factor Jun) induces transcription of BCL2L11 [ExTRI, GEREDB, KEGG; PMID 16153157, 17702754, 21439021, 22869147, 23285061]
E2F1 (Transcription factor E2F1) induces transcription of BCL2L11 [ENCODE-proximal, ExTRI, NTNU.Curated, ReMap, DoRothEA confidence D; PMID 16243973, 19893569, 23152504]
DDIT3 (DNA damage-inducible transcript 3 protein) induces transcription of BCL2L11 [ExTRI, GOA; PMID 22347430, 22761832]
DDIT3 (DDIT3 upstream open reading frame protein) induces transcription of BCL2L11 [ExTRI, GOA; PMID 22347430, 22761832]
EGR1 (Early growth response protein 1) induces transcription of BCL2L11 [ExTRI, GEREDB, NTNU.Curated, PAZAR, DoRothEA confidence D; PMID 20676141, 21451041]
FOXO4 (Forkhead box protein O4) induces transcription of BCL2L11 [DoRothEA-A, ExTRI, GEREDB, KEGG, NTNU.Curated, PAZAR, TFe, DoRothEA confidence A; PMID 15824087, 21858169]
RELA (Transcription factor p65) represses transcription of BCL2L11 [ExTRI, NTNU.Curated, TRRUST, DoRothEA confidence D; PMID 18223231, 23874387]
RUNX3 (Runt-related transcription factor 3) induces transcription of BCL2L11 [ExTRI, NTNU.Curated; PMID 16373335, 16738314]
AR (Androgen receptor) regulates transcription of BCL2L11 [HTRIdb; PMID 20610535]
CREB1 (Cyclic AMP-responsive element-binding protein 1) induces transcription of BCL2L11 [TRRUST, DoRothEA confidence D; PMID 20367563]
E2F4 (Transcription factor E2F4) regulates transcription of BCL2L11 [HTRIdb, PAZAR, ReMap, DoRothEA confidence B; PMID 17531812]
ESR1 (Estrogen receptor) regulates transcription of BCL2L11 [HTRIdb; PMID 18414489]
FOXP3 (Forkhead box protein P3) regulates transcription of BCL2L11 [HTRIdb; PMID 20554955]
GATA4 (Transcription factor GATA-4) represses transcription of BCL2L11 [GOA; PMID 25590961]
NFKB1 (Nuclear factor NF-kappa-B p105 subunit) represses transcription of BCL2L11 [TRRUST, DoRothEA confidence D; PMID 18223231]
YY1 (Transcriptional repressor protein YY1) represses transcription of BCL2L11 [ExTRI, NTNU.Curated; PMID 23874387]
Transcription factors without a cited paper, each regulates transcription of BCL2L11: FOS [KEGG, PAZAR, DoRothEA confidence A]
hsa-miR-17-5p targets the mRNA of BCL2L11 [miR2Disease, miRTarBase, ncRDeathDB; PMID 18493594, 19136465, 20227518, 21546576, 22116552, 22475310, 23001407, 24583285, 24872388]
hsa-miR-92a-3p targets the mRNA of BCL2L11 [miRTarBase, ncRDeathDB; PMID 21883694, 22895567, 24375836, 22116552, 24583285, 25184675]
hsa-miR-20;hsa-miR-20a targets the mRNA of BCL2L11 [miRTarBase, ncRDeathDB; PMID 27888798, 22116552, 24583285, 24872388, 25184675]
hsa-miR-92a-1-5p targets the mRNA of BCL2L11 [ncRDeathDB; PMID 21883694, 22116552, 22895567, 24583285, 25184675]
hsa-miR-17-3p;hsa-miR-17* targets the mRNA of BCL2L11 [ncRDeathDB; PMID 22116552, 22475310, 24583285, 24872388]
hsa-miR-19a targets the mRNA of BCL2L11 [miR2Disease, miRTarBase, miRecords, ncRDeathDB; PMID 18728182, 20299512, 22116552, 24583285]
hsa-miR-19b-3p targets the mRNA of BCL2L11 [miR2Disease, miRTarBase, ncRDeathDB; PMID 18728182, 20190740, 22116552, 24117217]
hsa-miR-20a-3p targets the mRNA of BCL2L11 [ncRDeathDB; PMID 22116552, 24583285, 24872388, 25184675]
hsa-miR-25-3p targets the mRNA of BCL2L11 [miRDeathDB, miRTarBase, miRecords; PMID 18328430, 19422085, 22076535, 23028803]
hsa-miR-106b targets the mRNA of BCL2L11 [miRTarBase, ncRDeathDB; PMID 23028803, 18328430, 21546576]
hsa-miR-24-3p targets the mRNA of BCL2L11 [miRTarBase, ncRDeathDB; PMID 18308931, 26758252, 23098654]
hsa-miR-32-5p targets the mRNA of BCL2L11 [miRDeathDB, miRTarBase, ncRDeathDB; PMID 18676839, 21816906, 25612549]
hsa-miR-92a-2* targets the mRNA of BCL2L11 [ncRDeathDB; PMID 21883694, 22895567, 25184675]
hsa-miR-106b-3p targets the mRNA of BCL2L11 [ncRDeathDB; PMID 18328430, 21546576]
hsa-miR-10a-5p targets the mRNA of BCL2L11 [miRTarBase, ncRDeathDB; PMID 26824181, 21546576]
hsa-miR-10b* targets the mRNA of BCL2L11 [miRDeathDB, ncRDeathDB; PMID 21471404, 25659925]
hsa-miR-10b-5p targets the mRNA of BCL2L11 [miRDeathDB, miRTarBase, ncRDeathDB; PMID 21471404, 25659925]
hsa-miR-148a targets the mRNA of BCL2L11 [miRTarBase, ncRDeathDB; PMID 24425048, 25486906]
hsa-miR-181a-5p targets the mRNA of BCL2L11 [miRDeathDB, miRTarBase, ncRDeathDB; PMID 20841506, 23241956]
hsa-miR-18a* targets the mRNA of BCL2L11 [ncRDeathDB; PMID 22116552, 24583285]
hsa-miR-18a-5p targets the mRNA of BCL2L11 [ncRDeathDB; PMID 22116552, 24583285]
hsa-miR-19a-5p targets the mRNA of BCL2L11 [ncRDeathDB; PMID 22116552, 24583285]
hsa-miR-19b-1-5p targets the mRNA of BCL2L11 [ncRDeathDB; PMID 22116552, 24583285]
hsa-miR-214 targets the mRNA of BCL2L11 [miRTarBase, ncRDeathDB; PMID 24465927, 25593579]
hsa-miR-221 targets the mRNA of BCL2L11 [miRTarBase, miRecords; PMID 26503209, 19438724]
hsa-miR-222-3p targets the mRNA of BCL2L11 [miRTarBase, miRecords; PMID 33942856, 19438724]
hsa-miR-302b targets the mRNA of BCL2L11 [ncRDeathDB; PMID 23845851, 25184675]
hsa-miR-302b-5p targets the mRNA of BCL2L11 [ncRDeathDB; PMID 23845851, 25184675]
hsa-miR-30c targets the mRNA of BCL2L11 [miRTarBase, ncRDeathDB; PMID 34017383, 22157681]
hsa-miR-32-3p targets the mRNA of BCL2L11 [miRDeathDB, ncRDeathDB; PMID 18676839, 21816906]
hsa-miR-10a-3p targets the mRNA of BCL2L11 [ncRDeathDB; PMID 21546576]
hsa-miR-130b* targets the mRNA of BCL2L11 [ncRDeathDB; PMID 20176475]
hsa-miR-130b-3p targets the mRNA of BCL2L11 [ncRDeathDB; PMID 20176475]
hsa-miR-144-3p targets the mRNA of BCL2L11 [miRTarBase; PMID 37819813]
hsa-miR-148a* targets the mRNA of BCL2L11 [ncRDeathDB; PMID 25486906]
hsa-miR-150 targets the mRNA of BCL2L11 [ncRDeathDB; PMID 21502955]
hsa-miR-150-3p targets the mRNA of BCL2L11 [ncRDeathDB; PMID 21502955]
hsa-miR-181a-2-3p targets the mRNA of BCL2L11 [miRDeathDB, ncRDeathDB; PMID 20841506]
hsa-miR-182* targets the mRNA of BCL2L11 [ncRDeathDB; PMID 25231457]
hsa-miR-182-5p targets the mRNA of BCL2L11 [ncRDeathDB; PMID 25231457]
hsa-miR-189;hsa-miR-24-1* targets the mRNA of BCL2L11 [ncRDeathDB; PMID 23098654]
hsa-miR-192* targets the mRNA of BCL2L11 [ncRDeathDB; PMID 24854555]
hsa-miR-192-5p targets the mRNA of BCL2L11 [ncRDeathDB; PMID 24854555]
hsa-miR-20b* targets the mRNA of BCL2L11 [ncRDeathDB; PMID 25184675]
hsa-miR-20b-5p targets the mRNA of BCL2L11 [ncRDeathDB; PMID 25184675]
hsa-miR-213;hsa-miR-181a* targets the mRNA of BCL2L11 [miRDeathDB, ncRDeathDB; PMID 20841506]
hsa-miR-214* targets the mRNA of BCL2L11 [ncRDeathDB; PMID 25593579]
hsa-miR-24-2* targets the mRNA of BCL2L11 [ncRDeathDB; PMID 23098654]
hsa-miR-25-5p targets the mRNA of BCL2L11 [miRDeathDB; PMID 18328430]
hsa-miR-29b targets the mRNA of BCL2L11 [miRTarBase; PMID 31752117]
hsa-miR-301;hsa-miR-301a targets the mRNA of BCL2L11 [miRTarBase; PMID 22628193]
hsa-miR-301b targets the mRNA of BCL2L11 [miRTarBase; PMID 27352910]
hsa-miR-302a-3p targets the mRNA of BCL2L11 [ncRDeathDB; PMID 25184675]
hsa-miR-302a-5p targets the mRNA of BCL2L11 [ncRDeathDB; PMID 25184675]
hsa-miR-302c-3p targets the mRNA of BCL2L11 [ncRDeathDB; PMID 25184675]
hsa-miR-302c-5p targets the mRNA of BCL2L11 [ncRDeathDB; PMID 25184675]
hsa-miR-302d targets the mRNA of BCL2L11 [ncRDeathDB; PMID 25184675]
hsa-miR-302d-5p targets the mRNA of BCL2L11 [ncRDeathDB; PMID 25184675]
hsa-miR-302e targets the mRNA of BCL2L11 [ncRDeathDB; PMID 25184675]
hsa-miR-302f targets the mRNA of BCL2L11 [ncRDeathDB; PMID 25184675]
hsa-miR-30b* targets the mRNA of BCL2L11 [ncRDeathDB; PMID 22157681]
hsa-miR-30b-5p targets the mRNA of BCL2L11 [ncRDeathDB; PMID 22157681]
hsa-miR-30c-1* targets the mRNA of BCL2L11 [ncRDeathDB; PMID 22157681]
hsa-miR-30c-2* targets the mRNA of BCL2L11 [ncRDeathDB; PMID 22157681]
hsa-miR-363-3p targets the mRNA of BCL2L11 [miRTarBase; PMID 32380791]
hsa-miR-4428 targets the mRNA of BCL2L11 [miRTarBase; PMID 33845844]
hsa-miR-491 targets the mRNA of BCL2L11 [ncRDeathDB; PMID 25299770]
hsa-miR-494-3p targets the mRNA of BCL2L11 [miRTarBase, ncRDeathDB; PMID 23012423]
hsa-miR-494-5p targets the mRNA of BCL2L11 [ncRDeathDB; PMID 23012423]
hsa-miR-582-5p targets the mRNA of BCL2L11 [ncRDeathDB; PMID 24805821]
hsa-miR-9 targets the mRNA of BCL2L11 [miRTarBase; PMID 24798023]
hsa-miR-92b-3p targets the mRNA of BCL2L11 [ncRDeathDB; PMID 25184675]
hsa-miR-92b-5p targets the mRNA of BCL2L11 [ncRDeathDB; PMID 25184675]
hsa-miR-93 targets the mRNA of BCL2L11 [ncRDeathDB; PMID 18328430]
hsa-miR-93-3p targets the mRNA of BCL2L11 [ncRDeathDB; PMID 18328430]
Small molecules without a cited paper, each acts on BCL2L11: 5291, 5743 [CancerDrugsDB]
Phosphorylation at Ser44 by MAPK8 [KEA, PhosphoSite, phosphoELM; PMID 12591950]; CDK1 [PhosphoSite]
Phosphorylation at Ser55 by MAPK9 [KEA; PMID 12818176]; MAPK8 [KEA; PMID 12818176]; MAPK10 [KEA; PMID 12818176]
Phosphorylation at Thr56 by MAPK9 [KEA, phosphoELM; PMID 12591950]; MAPK8 [HPRD, KEA, PhosphoSite; PMID 12591950]; MAPK10 [KEA; PMID 12591950]
Phosphorylation at Ser58 by MAPK9 [KEA; PMID 12591950]; MAPK8 [HPRD, KEA, PhosphoSite; PMID 12591950]; MAPK10 [KEA, phosphoELM; PMID 12591950]
Phosphorylation at Ser59 by MAPK9 [HPRD, KEA, NCI-PID, PhosphoSite, SIGNOR; PMID 12818176, 15470142]; MAPK8 [HPRD, KEA, NCI-PID, PhosphoSite; PMID 12818176, 15470142]; MAPK10 [HPRD, KEA, NCI-PID, PhosphoSite, SIGNOR; PMID 12818176, 15470142]
Hydroxylation at Pro67 by EGLN3 [SIGNOR; PMID 31375625]
Phosphorylation at Ser69 by MAPK1 [BEL-Large-Corpus, HPRD, KEA, PhosphoSite, REACH, SIGNOR, phosphoELM; PMID 12818176, 14555991, 15486195, 17570479, 15212693, 28197631, 28474232]; MAPK3 [BEL-Large-Corpus, HPRD, KEA, PhosphoSite, REACH, SIGNOR, Sparser, phosphoELM; PMID 12818176, 14555991, 15486195, 15212693, 19150432, 28474232]; MAPK9 [HPRD, KEA, NCI-PID, PhosphoSite, SIGNOR, phosphoELM; PMID 12818176, 14555991, 15486195, 15470142, 18174237]; MAPK8 [HPRD, KEA, NCI-PID, PhosphoSite, Reactome, SIGNOR, phosphoELM; PMID 12818176, 14555991, 15486195, 15470142, 18174237]; MAPK10 [HPRD, KEA, NCI-PID, PhosphoSite, SIGNOR, phosphoELM; PMID 12818176, 14555991, 15486195, 15470142]; MAPK14 [KEA, SIGNOR; PMID 17570479, 15486195]
Hydroxylation at Pro70 by EGLN3 [SIGNOR; PMID 31375625]
Phosphorylation at Ser73 by MAPK9 [KEA; PMID 12818176]; MAPK8 [KEA; PMID 12818176]; MAPK10 [KEA; PMID 12818176]
Phosphorylation at Ser77 by MAPK9 [HPRD, KEA, PhosphoSite, SIGNOR, phosphoELM; PMID 12818176, 18691976]; MAPK8 [HPRD, KEA, PhosphoSite, SIGNOR, phosphoELM; PMID 12818176, 18691976]; MAPK10 [HPRD, KEA, PhosphoSite, SIGNOR, phosphoELM; PMID 12818176, 18691976]
Phosphorylation at Ser87 by AKT1 [PhosphoSite, SIGNOR; PMID 16282323]
Phosphorylation at Ser93 by AURKA [PhosphoSite, SIGNOR; PMID 23912711]
Phosphorylation at Ser94 by AURKA [PhosphoSite, SIGNOR; PMID 23912711]
Phosphorylation at Ser98 by AURKA [PhosphoSite, SIGNOR; PMID 23912711]
Phosphorylation at Ser104 by MAPK9 [HPRD, KEA, PhosphoSite, phosphoELM; PMID 12591950]; MAPK8 [HPRD, KEA, PhosphoSite, phosphoELM; PMID 12591950]; MAPK10 [HPRD, KEA, PhosphoSite, phosphoELM; PMID 12591950]; CDK1 [SIGNOR; PMID 22071694]
Phosphorylation at Thr116 by MAPK10 [HPRD, KEA, PhosphoSite, SIGNOR, phosphoELM; PMID 12591950, 18498746]; MAPK9 [HPRD, KEA, PhosphoSite, phosphoELM; PMID 12591950]; MAPK8 [HPRD, KEA, PhosphoSite, SIGNOR, phosphoELM; PMID 12591950]
Phosphorylation at Ser118 by MAPK9 [HPRD, KEA, PhosphoSite, phosphoELM; PMID 12591950]; MAPK8 [HPRD, KEA, PhosphoSite, phosphoELM; PMID 12591950]; MAPK10 [HPRD, KEA, PhosphoSite, phosphoELM; PMID 12591950]
Binding partners, no direction known: BCL2L10 [HINT, HuRI, IntAct, Lit-BM-17; PMID 23235460, 33961781, 32296183]; BCL2L11 [HINT, HPRD, Lit-BM-17, NetPath; PMID 17289999, 23374347, 26317395, 29149594, 32966763, 9731710, 14517273, 16282323]; FOXO6 [KEGG]; UBQLN2 [BioGRID, HuRI; PMID 21378313]; YWHAB [HPRD, NetPath, SPIKE, Wang; PMID 16282323, 17145710]

Intercellular roles and location: intracellular
SIGNOR pathways: COVID-19 Causal Network; Inhibition of Apoptosis; Mitochondrial Control of Apoptosis; SAPK/JNK Signaling; SARS-COV APOPTOSIS
NetPath pathways: B cell receptor (BCR); Interleukin-3 (IL-3)